EC 5.3.3.17: trans-2,3-dihydro-3-hydroxyanthranilate isomerase

Reaction catalysed:
- (5S,6S)-6-amino-5-hydroxycyclohexa-1,3-diene-1-carboxyate = (1R,6S)-6-amino-5-oxocyclohex-2-ene-1-carboxylate
Comments:
- The enzyme is involved in phenazine biosynthesis.
- The product probably spontaneously dimerises to 1,4,5a,6,9,10a-hexahydrophenazine-1,6-dicarboxylate.
Class: Isomerases (EC 5.-.-.-) > Intramolecular oxidoreductases (EC 5.3.-.-) > Transposing C=C bonds (EC 5.3.3.-)
Rhea reactions: (5S,6S)-6-amino-5-hydroxycyclohexa-1,3-diene-1-carboxyate = (1R,6S)-6-amino-5-oxocyclohex-2-ene-1-carboxylate (RHEA:28182)
Pathways recorded on its proteins:
- Antibiotic biosynthesis; phenazine biosynthesis (2)
- Secondary metabolite biosynthesis; pyocyanine biosynthesis (1)

Swiss-Prot proteins (3 in 3 organisms):
- Pseudomonas aeruginosa (strain ATCC 15692 / DSM 22644 / CIP 104116 / JCM 14847 / LMG 12228 / 1C / PRS 101 / PAO1): phzF1 (O69754)
- Pseudomonas chlororaphis (Pseudomonas aureofaciens): phzF (Q51520)
- Pseudomonas fluorescens: phzF (Q51792)
